MNXR177454: RXN-9243.c

Reaction: 5-methoxy-2-methyl-3-(all-trans-nonaprenyl)benzene-1,4-diol (MNXM10366) + NADH (MNXM10) + H(+) (MNXM1) + O2 (MNXM735438) = NAD(+) (MNXM8) + 3-demethylubiquinol-9 (MNXM91407) + H2O (WATER)
Mass and charge balanced.
Compounds:
- 5-methoxy-2-methyl-3-(all-trans-nonaprenyl)benzene-1,4-diol (MNXM10366; chebi:84531), C53H82O3, charge 0, SMILES COC1=C(O)C(C/C=C(\C)CC/C=C(\C)CC/C=C(\C)CC/C=C(\C)CC/C=C(\C)CC/C=C(\C)CC/C=C(\C)CC/C=C(\C)CCC=C(C)C)=C(C)C(O)=C1
- NADH (MNXM10; chebi:57945), C21H27N7O14P2, charge -2, SMILES NC(=O)C1=CN([C@@H]2O[C@H](COP(=O)([O-])OP(=O)([O-])OC[C@H]3O[C@@H](N4C=NC5=C4N=CN=C5N)[C@H](O)[C@@H]3O)[C@@H](O)[C@H]2O)C=CC1
- H(+) (MNXM1; mnx:PROTON), H, charge 1, SMILES [H+]
- O2 (MNXM735438; chebi:15379), O2, charge 0, SMILES O=O
- NAD(+) (MNXM8; chebi:57540), C21H26N7O14P2, charge -1, SMILES NC(=O)C1=CC=C[N+]([C@@H]2O[C@H](COP(=O)([O-])OP(=O)([O-])OC[C@H]3O[C@@H](N4C=NC5=C4N=CN=C5N)[C@H](O)[C@@H]3O)[C@@H](O)[C@H]2O)=C1
- 3-demethylubiquinol-9 (MNXM91407; chebi:84423), C53H82O4, charge 0, SMILES COC1=C(O)C(C/C=C(\C)CC/C=C(\C)CC/C=C(\C)CC/C=C(\C)CC/C=C(\C)CC/C=C(\C)CC/C=C(\C)CC/C=C(\C)CCC=C(C)C)=C(C)C(O)=C1O
- H2O (WATER; mnx:WATER), H2O, charge 0, SMILES [H]O[H]
EC numbers: 1.14.-.-

The same reaction in each source database:
- ModelSEED rxn25469 (RXN-9243.c): NADH + O2 + H+ + 2-nonaprenyl-3-methyl-6-methoxy-1,4-benzoquinol = H2O + NAD + 3-demethylubiquinol-9
